Complex: Pik3cd-Pik3r1-Sh3kbp1 complex
Organism: Mus musculus
Source: CORUM 5.0

Subunits:
Pik3cd
Pik3r1
Sh3kbp1